Caption: Illustration of the design and mechanism of action of the dimeric CCK2R-targeted radiotracer combined with an mTOR inhibitor. (A) Schematic of the structure of the [68Ga/177Lu]DOTA-CCK2R-dimer radiotracer. The DOTA-CCK2R dimer was designed on the basis of the DOTA-CCK-66 monomer structure. Two CCK-66 monomers were symmetrically linked via a γ-D-Glu residue and a flexible PEG3 spacer, yielding the dimeric structure. This design ensures appropriate spacing between the two pharmacophores, matching the distance between the binding sites of the CCK2R receptor dimer, thus enabling efficient multivalent binding and enhanced tumor-targeting capability. The N-terminus of the L-Glu residue is conjugated to the chelator DOTA, facilitating coordination with radionuclides and allowing radiolabeling with 68Ga for PET imaging or 177Lu for targeted radionuclide therapy (TRT). (B) Proposed mechanism of the selective elimination of high-proliferation, low-differentiation (HP-LD) tumor cell populations by [177Lu]Lu-DOTA-CCK2R-dimer. After binding to CCK2R-positive tumor cells, 177Lu emits β-rays that induce the production of intracellular reactive oxygen species (ROS), triggering oxidative stress and activation of the DNA damage response (γ-H2AX). The mTOR inhibitor downregulates GSTK1, disrupts the glutathione (GSH)-mediated detoxification pathway, and impairs cellular antioxidant defenses, thereby enhancing radiosensitivity and ultimately promoting tumor cell apoptosis
Paper: Dimeric CCK2R radiotheranostic tracers synergize with mTOR inhibition for enhanced tumor therapy. Linjie Bian, et al. Theranostics. 2025;15(17). PMC12439480, S1
Pathway figure: Illustration of the design and mechanism of action of the dimeric CCK2R-targeted radiotracer combined with an mTOR inhibitor
